Organism: Bos taurus
Type: enzyme
EC: 3.2.2.-, 4.2.99.18
General function: Replication, recombination and repair
Specific function: Involved in base excision repair of DNA damaged by oxidation or by mutagenic agents. Has DNA glycosylase activity towards 5-hydroxyuracil and other oxidized derivatives of cytosine with a preference for mismatched double-stranded DNA (DNA bubbles). Has low or no DNA glycosylase activity towards thymine glycol, 2-hydroxyadenine, hypoxanthine and 8-oxoguanine. Has AP (apurinic/apyrimidinic) lyase activity and introduces nicks in the DNA strand. Cleaves the DNA backbone by beta-delta elimination to generate a single-strand break at the site of the removed base with both 3'- and 5'-phosphates (By similarity).

Associated metabolites
Sucrose

Protein: Endonuclease VIII-like 2 (gene NEIL2, UniProt Q6IE77, BMDBP00824)